RHEA:78995: 3-carboxymethyl-3-hydroxy-acyl-[ACP] dehydratase

Enzyme classification: EC 4.2.1.181, 3-carboxymethyl-3-hydroxy-acyl-[ACP] dehydratase
Equation: a 3-carboxymethyl-3-hydroxyacyl-[ACP] = a 4-carboxy-3-alkylbut-(2E)-enoyl-[ACP] + H2O
Participants:
- a 3-carboxymethyl-3-hydroxyacyl-[ACP]: GENERIC:19173; reactive part an O-[S-(3-carboxymethyl-3-hydroxyacyl)-pantetheine-4'-phosphoryl]-L-serine residue (CHEBI:229667)
- a 4-carboxy-3-alkylbut-(2E)-enoyl-[ACP]: GENERIC:19171; reactive part an O-[S-(4-carboxy-3-alkylbut-(2E)-enoyl)-pantetheine-4'-phosphoryl]-L-serine residue (CHEBI:229663)
- H2O [water]: CHEBI:15377; formula H2O, charge 0; SMILES O
Reaction SMILES (left to right): *CC(O)(CC(=O)[O-])CC(=O)SCCNC(=O)CCNC(=O)[C@H](O)C(C)(C)COP(=O)([O-])OC[C@H](N*)C(*)=O>>*C/C(=C/C(=O)SCCNC(=O)CCNC(=O)[C@H](O)C(C)(C)COP(=O)([O-])OC[C@H](N*)C(*)=O)CC(=O)[O-].[H]O[H]
Status: approved, chemically balanced.
Cross-references: MetaCyc RXN-23769; KEGG R13242
General form of 1 reaction(s):
- (3S)-hydroxy-3-methylglutaryl-[ACP] = 4-carboxy-3-methylbut-(2E)-enoyl-[ACP] + H2O (RHEA:79051)

Literature: PMID:16834357, PMID:19494914, PMID:17928301
